conserved hypothetical protein (PA5424); also called yeaQ

Organism: Pseudomonas aeruginosa PAO1
Location: Cytoplasmic Membrane